Organism: Pseudomonas aeruginosa PAO1
Location: Cytoplasmic
General function: metabolic process, oxidation-reduction process
Specific function: oxidoreductase activity

Gene Ontology
Function: oxidoreductase activity
Process: metabolic process; oxidation-reduction process

Protein: probable oxidoreductase (PA2317)